Antiport
Organism: Homo sapiens
Source: UniProt keyword, keyword

Members (90):
- CLCN3, CLCN4, CLCN5, CLCN6, CLCN7, LETM1, SLC17A6, SLC17A7, SLC19A1, SLC1A5, SLC22A11, SLC24A1, SLC24A2, SLC24A3, SLC24A4, SLC24A5, SLC25A1, SLC25A10, SLC25A11, SLC25A17, SLC25A19, SLC25A2, SLC25A21, SLC25A23, SLC25A24, SLC25A25, SLC25A26, SLC25A31, SLC25A4, SLC25A5, SLC25A6, SLC26A1, SLC26A10P, SLC26A3, SLC26A6, SLC30A1, SLC30A10, SLC30A2, SLC30A3, SLC30A4, SLC30A5, SLC30A6, SLC30A8, SLC30A9, SLC35A1, SLC35A2, SLC35A3, SLC35A5, SLC35B1, SLC35B2
- SLC35B3, SLC35D2, SLC37A1, SLC37A2, SLC37A4, SLC38A3, SLC44A1, SLC44A2, SLC44A4, SLC44A5, SLC47A1, SLC47A2, SLC4A10, SLC4A2, SLC4A3, SLC4A8, SLC4A9, SLC6A4, SLC7A13, SLC7A6, SLC7A8, SLC8A1, SLC8A2, SLC8A3, SLC8B1, SLC9A1, SLC9A2, SLC9A3, SLC9A4, SLC9A5, SLC9A6, SLC9A7, SLC9A8, SLC9A9, SLC9B1, SLC9B2, SLC9C1, SLC9C2, TMCO3, TMEM165